p19-Cdk4-cyclinD2 complex
Mus musculus, CORUM

p19 binds to preassembled cyclinD-CDK complex in vitro and inhibits their activity without replacing Cyclin D. However, affinity for p19 to the uncomplexed CDK4 is higher.

Functions: mitotic cell cycle; regulation of cell cycle; intracellular signal transduction
Purification: anti bait coimmunoprecipitation
Reference: PMID 7739547

Subunits (3):
- Cdk4 (cyclin dependent kinase 4): Cyclin-dependent kinase 4
- Cdkn2d (cyclin dependent kinase inhibitor 2D): Cyclin-dependent kinase 4 inhibitor D
- Ccnd2 (cyclin D2): G1/S-specific cyclin-D2
